Pathway figure: Integrated metabolic pathways and their modulation versus disruption in disease contexts
Paper: Metabolomics-guided Mechanisms of Mesenchymal Stromal Cell and Exosome Therapies in Chronic Diseases. Asma Ismail Mahmod, et al. Stem Cell Rev Rep. 2026 Mar 6;22(4). PMC13099675, F1
Candidate Homo sapiens genes, from OCR of the figure and alias matching: ARG1, CIT, ACLY

Caption: Integrated metabolic pathways and their modulation versus disruption in disease contexts. Abbreviations: IDO, indoleamine 2,3-dioxygenase; KYN, kynurenine; 3-HAA, 3-hydroxyanthranilic acid; QA, quinolinic acid; NAD⁺, nicotinamide adenine dinucleotide; NOS, nitric oxide synthase; CVD, cardiac vascular dysfunction; ARG1, arginase-1; NO, nitric oxide; CIT, citrulline; ASP, aspartate; ASS, argininosuccinate synthase; ASA, argininosuccinate; Orn, ornithine; ACS, acyl-CoA synthetase; LCAC, long-chain acyl-carnitine; CPT1, carnitine palmitoyltransferase 1; FAO, fatty acid oxidation; ACLY, ATP-citrate lyase; ACC1, acetyl-CoA carboxylase 1; PDH, pyruvate dehydrogenase; LDH, lactate dehydrogenase; TCA, tricarboxylic acid; α-KG, α-ketoglutarate; ECM, extracellular matrix; ROS, reactive oxygen species; TGF-β, transforming growth factor-β; HIF-1α, hypoxia-inducible factor-1α. Icons: Green checkmark = normal physiological modulation/homeostasis; Red X = disrupted modulation/homeostasis of the pathway; ↑= increase; ↓= decrease. Figure created using BioRender.com
